An enzyme

The enzyme described above: Transferred to 5.4.99.61
EC 5.4.1.2
Class: Isomerases > Intramolecular transferases > Transferring acyl groups

Comment
* Transferred entry: precorrin-8X methylmutase. Now EC 5.4.99.61, precorrin-8X methylmutase

History
* EC 5.4.1.2 created 1999, deleted 2014
